MNXR194025: ABC-type homopolymeric O-antigen exporter

Reaction: Escherichia coli serotype O:8 O antigen (MNXM1134109) [side 1] + H(+) (MNXM1) [side 2] + ADP (MNXM40333) [side 2] + phosphate (MNXM9) [side 2] = Escherichia coli serotype O:8 O antigen (MNXM1134109) [side 2] + ATP (MNXM3) [side 1] + H2O (WATER) [side 2]
Mass and charge balanced. Transport between compartments.
Compounds:
- Escherichia coli serotype O:8 O antigen (MNXM1134109; metacycM:CPD-24087), C142H235NO78P2*, charge -2, SMILES CO[C@@H]1[C@H](O)[C@@H](O[*]O[C@@H]2[C@H](O)[C@H](O[C@@H]3[C@@H](O[C@@H]4[C@@H](O[C@@H]5[C@H](O)[C@H](O[C@@H]6[C@@H](O[C@@H]7[C@@H](O[C@@H]8[C@H](O)[C@H](O[C@@H]9[C@@H](O[C@@H]%10[C@@H](O[C@@H]%11[C@H](O)[C@@H](O[C@@H]%12[C@H](O)[C@@H](O[C@@H]%13[C@H](O)[C@@H](O[C@H]%14[C@H](O)[C@@H](CO)O[C@H](OP(=O)([O-])OP(=O)([O-])OC/C=C(/C)CC/C=C(/C)CC/C=C(/C)CC/C=C(/C)CC/C=C(/C)CC/C=C(/C)CC/C=C(/C)CC/C=C(/C)CC/C=C(\C)CC/C=C(\C)CCC=C(C)C)[C@@H]%14NC(C)=O)O[C@H](CO)[C@H]%13O)O[C@H](CO)[C@H]%12O)O[C@H](CO)[C@H]%11O)O[C@H](CO)[C@@H](O)[C@@H]%10O)O[C@H](CO)[C@@H](O)[C@@H]9O)O[C@H](CO)[C@H]8O)O[C@H](CO)[C@@H](O)[C@@H]7O)O[C@H](CO)[C@@H](O)[C@@H]6O)O[C@H](CO)[C@H]5O)O[C@H](CO)[C@@H](O)[C@@H]4O)O[C@H](CO)[C@@H](O)[C@@H]3O)O[C@H](CO)[C@H]2O)O[C@H](CO)[C@H]1O
- H(+) (MNXM1; mnx:PROTON), H, charge 1, SMILES [H+]
- ADP (MNXM40333; chebi:456216), C10H12N5O10P2, charge -3, SMILES NC1=NC=NC2=C1N=CN2[C@@H]1O[C@H](COP(=O)([O-])OP(=O)([O-])[O-])[C@@H](O)[C@H]1O
- phosphate (MNXM9; chebi:43474), HO4P, charge -2, SMILES [H]OP(=O)([O-])[O-]
- ATP (MNXM3; chebi:30616), C10H12N5O13P3, charge -4, SMILES NC1=NC=NC2=C1N=CN2[C@@H]1O[C@H](COP(=O)([O-])OP(=O)([O-])OP(=O)([O-])[O-])[C@@H](O)[C@H]1O
- H2O (WATER; mnx:WATER), H2O, charge 0, SMILES [H]O[H]
EC numbers: 7.5.2.14 (ABC-type homopolymeric O-antigen exporter)

The same reaction in each source database:
- MetaCyc TRANS-RXN-445: ATP [outside] + Escherichia coli serotype O:8 O antigen [inside] + H2O [inside] => ADP [inside] + Escherichia coli serotype O:8 O antigen [outside] + phosphate [inside] + H+ [inside]
